# (S)-2-hydroxy-acid oxidase
EC 1.1.3.15
Class: Oxidoreductases > Acting on the CH-OH group of donors > With oxygen as acceptor
Systematic name: (S)-2-hydroxy carboxylate:oxygen 2-oxidoreductase
Also called: hydroxy-acid oxidase A; hydroxy-acid oxidase B; glycolate oxidase; L-2-hydroxy acid oxidase; hydroxyacid oxidase A; L-alpha-hydroxy acid oxidase

## Reaction
* an (S)-2-hydroxy carboxylate + O2 = a 2-oxo carboxylate + H2O2

## Reactions in KEGG
* Glycolate + Oxygen <=> Glyoxylate + Hydrogen peroxide (R00475)
* (S)-2-Hydroxyacid + Oxygen <=> 2-Oxo acid + Hydrogen peroxide (R01341)

## Substrates
* (S)-2-hydroxycarboxylate; O2

## Products
* 2-oxocarboxylate; H2O2

## Pathways
* Glyoxylate and dicarboxylate metabolism (map00630)
* Metabolic pathways (map01100)
* Biosynthesis of secondary metabolites (map01110)
* Microbial metabolism in diverse environments (map01120)

## Comment
* A flavoprotein (FMN). Exists as two major isoenzymes; the A form preferentially oxidizes short-chain aliphatic hydroxy acids, and was previously listed as EC 1.1.3.1, glycolate oxidase; the B form preferentially oxidizes long-chain and aromatic hydroxy acids. The rat isoenzyme B also acts as EC 1.4.3.2, L-amino-acid oxidase.

## Orthologs
* (S)-2-hydroxy-acid oxidase (HAO, K11517): human HAO2, HAO1; Arabidopsis HAOX1, HAOX2, GOX2, GOX1, GOX3

## History
* EC 1.1.3.15 created 1972 (EC 1.1.3.1 created 1961, incorporated 1984)

## References
* BLANCHARD M et al. l-Hydroxy acid oxidase. J Biol Chem 163:137-44 (1946) PMID:21023634
* FRIGERIO NA and HARBURY HA. Preparation and some properties of crystalline glycolic acid oxidase of spinach. J Biol Chem 231:135-57 (1958) PMID:13538955
* KUN E et al. The oxidation of glycolic acid by a liver enzyme. J Biol Chem 210:269-80 (1954) PMID:13201588
* Nakano M and Danowski TS. Crystalline mammalian L-amino acid oxidase from rat kidney mitochondria. J Biol Chem 241:2075-83 (1966) PMID:5946631
* Nakano M et al. Aliphatic L-alpha-hydroxyacid oxidase from rat livers: purification and properties. Biochim Biophys Acta 167:9-22 (1968) PMID:5686300
* Phillips DR et al. The self-association of L-alpha hydroxyacid oxidase. Biochim Biophys Acta 427:679-87 (1976) PMID:1268224
* Schuman M and Massey V. Purification and characterization of glycolic acid oxidase from pig liver. Biochim Biophys Acta 227:500-20 (1971) PMID:5569122
* Jones JM et al. Identification and characterization of HAOX1, HAOX2, and HAOX3, three human peroxisomal 2-hydroxy acid oxidases. J Biol Chem 275:12590-7 (2000) PMID:10777549
